Pathway figure: The shikimate pathway leads to biosynthesis of aromatic amino acids Trp, Phe, and Tyr
Paper: Exploring modular allostery via interchangeable regulatory domains. Yifei Fan, et al. Proc Natl Acad Sci U S A. 2018 Mar 20;115(12):3006-3011. PMC5866569, F1

Caption: The shikimate pathway leads to biosynthesis of aromatic amino acids Trp, Phe, and Tyr. DAH7PS catalyzes the first reaction. The pathway branches at chorismate, where CM catalyzes the conversion of chorismate to prephenate en route to formation of Phe and Tyr. The number of arrowheads represents the number of reactions.
